Dentatorubropallidoluysian atrophy (DRPLA)
KEGG disease H00060
Category: Neurodegenerative disease

Dentatorubropallidoluysian atrophy (DRPLA) is one of the CAG repeat diseases like Huntington's disease. It is caused by expansion of a CAG repeat in the atrophin 1 gene and shows various combinations of clinical symptoms depending on the age of onset. The clinical features of DRPLA include progressive myoclonus, seizure, and mental retardation in patients with an earlier onset (generally < 20 years) and cerebellar ataxia, choreoathetosis, and dementia in patients with a later onset (> 40 years).

## Genes
ATN1 (CAG repeat expansion) (atrophin 1)

## Pathways
Cadherin signaling (hsa04519)

## Networks
Cadherin signaling (nt06549)

## Parent group
Progressive myoclonic epilepsy
Spinocerebellar degeneration

## Classification
Human diseases in ICD-11 classification > 08 Diseases of the nervous system > Movement disorders > 8A01  Choreiform disorders
Pathway-based classification of diseases > Cellular processes > nt06549  Cadherin signaling

## Comment
Disease class: polyglutamine disease
Affected region: cerebellum, cerebral cortex, basal ganglia, Luys body
Microscopic lesion: neuronal and glial intranuclear inclusions

## Cross-references
ICD-11: 8A01.12
MeSH: D020191
OMIM: 125370

## References
Katsuno M et al. Molecular genetics and biomarkers of polyglutamine diseases. Curr Mol Med 8:221-34 (2008) doi:10.2174/156652408784221298
Rudnicki DD and Margolis RL. Repeat expansion and autosomal dominant neurodegenerative disorders: consensus and controversy. Expert Rev Mol Med 5:1-24 (2003) doi:10.1017/S1462399403006598
Nucifora FC Jr et al. Nuclear localization of a non-caspase truncation product of atrophin-1, with an expanded polyglutamine repeat, increases cellular toxicity. J Biol Chem 278:13047-55 (2003) doi:10.1074/jbc.M211224200
Schilling G et al. Nuclear accumulation of truncated atrophin-1 fragments in a transgenic mouse model of DRPLA. Neuron 24:275-86 (1999) doi:10.1016/S0896-6273(00)80839-9
Kanazawa I. Molecular pathology of dentatorubral-pallidoluysian atrophy. Philos Trans R Soc Lond B Biol Sci 354:1069-74 (1999) doi:10.1098/rstb.1999.0460
Ross CA et al. Polyglutamine pathogenesis. Philos Trans R Soc Lond B Biol Sci 354:1005-11 (1999) doi:10.1098/rstb.1999.0452
Kanazawa I. Dentatorubral-pallidoluysian atrophy or Naito-Oyanagi disease. Neurogenetics 2:1-17 (1998) PMID:9933295
